EC 3.2.1.142: limit dextrinase (BRENDA) (part 1 of 2)
Reaction: hydrolysis of (1->6)-alpha-D-glucosidic linkages in alpha- and beta-limit dextrins of amylopectin and glycogen, and in amylopectin and pullulan
Class: Hydrolases > Glycosylases > Glycosidases, i.e. enzymes that hydrolyse O- and S-glycosyl compounds
Synonyms: Ask, HvLD99, Pul3YH5, pullulanase, starch-debranching enzyme

Protein:
- Avena sativa, Hordeum vulgare, Oryza sativa, Pisum sativum, Sorghum bicolor, Vicia faba, Eragrostis tef, Anoxybacillus sp., Anoxybacillus sp. SK3-4, Klebsiella pneumoniae [Manners 1997, MacGregor 2004, Vester-Christensen 2010b, Peng 2012, Boejstrup 2014, Gebremariam 2013, Kahar 2016, Bojstrup 2015, Mangan 2015, Moller 2016, Huang 2016, Gous 2017]
- 56 cultivars from different areas of the world; Hordeum vulgare [Jin 2013]
- broad bean; Vicia faba [Gordon 1975]
- cultivar Fajr 30; Hordeum vulgare [Shahpiri 2015, Siapush 2017]
- cultivar Madjeru; cultivar S.35; cultivar Safrari; Sorghum bicolor [Nguemogne 2017]
- germinating barley; Hordeum vulgare [Kristensen 1999]
- malted sorghum; Sorghum bicolor [Hardie 1976]
- several cultivars; Hordeum vulgare [Henson 2014]
- ungerminated oats; Avena sativa [Dunn 1975]
- ungerminated peas; Pisum sativum [Yellowlees 1980]
- ungerminated rice; Oryza sativa [Dunn 1975]
- HvLD99 (O48541); Hordeum vulgare [Evans 2010, Vester-Christensen 2010a, Moeller 2012, Moller 2015a, Moller 2015b]
- HvLD99 (O48541), Q9FYY0, Q9S7S8 (HvLD99 (O48541): barley variety Igri; Q9FYY0: barley variety Maud; Q9S7S8: barley variety Galleon); Hordeum vulgare [Yang 2009]
- I3WU34; Exiguobacterium acetylicum, Exiguobacterium acetylicum YH5 [Qiao 2015]

Natural substrates and products:
- amylase + H2O -> ?; Hordeum vulgare [Gous 2017]
- amylopectin + H2O -> ?; Hordeum vulgare, Klebsiella pneumoniae [Siapush 2017, Moller 2016, Gous 2017]
- limit dextrin + H2O -> ?; Hordeum vulgare [Siapush 2017]
- limit dextrin + H2O -> ? (the enzyme hydrolyses alpha-1,6-glucosidic linkages in limit dextrins derived from amylopectin); Hordeum vulgare [Moeller 2012]
- polysaccharide + H2O -> oligosaccharides; Hordeum vulgare, Vicia faba, Pisum sativum, Avena sativa, Sorghum bicolor, Oryza sativa [Kristensen 1999, Manners 1997, Hardie 1976, Dunn 1975, Gordon 1975]
- polysaccharide + H2O -> oligosaccharides (natural substrates appear to be alpha-limit dextrins); Pisum sativum [Yellowlees 1980]
- pullulan + H2O -> ?; Hordeum vulgare, Klebsiella pneumoniae [Siapush 2017, Moller 2016]

Substrates and products:
- no activity with glycogen; Hordeum vulgare [Boejstrup 2014]
- no substrates: maltotriose, maltose. the enzyme is strictly restricted to hydrolysis of 1->6-linked glucosidic linkages. It also acts as type I pullulanase, EC 3.2.1.41; Exiguobacterium acetylicum [Qiao 2015]
- release of glucose reducing-sugar equivalents from pullulan; Hordeum vulgare [Jin 2013]
- the debranching enzyme limit dextrinase, also known as pullulanase, catalyses hydrolysis of alpha-1,6-glucosidic bonds; Hordeum vulgare [Shahpiri 2015]
- the enzyme displays transglycosylation activity; Oryza sativa [Mangan 2015]
- the enzyme has low activity towards amylopectin; Hordeum vulgare [Vester-Christensen 2010b]
- the enzyme preferably debranches long branches at alpha-1,6 glycosidic bonds of starch, producing amylose, linear or branched oligosaccharides, but is nonreactive against short branches. Main reaction is as a type I pullulanase, EC 3.2.1.41; Anoxybacillus sp., Anoxybacillus sp. SK3-4 [Kahar 2016]
- 2-chloro-4-nitrophenyl maltotriosyl-alpha(1->6)-maltotriosyl-beta-D-glucose + H2O -> 2-chloro-4-nitrophenyl maltotriose + maltotriosyl-beta-D-glucose; Hordeum vulgare [Boejstrup 2014]
- 4,6-O-benzylidene-2-chloro-4-nitrophenyl-beta-63-alpha-D-maltotriosyl-maltotrioside + H2O -> 4,6-O-benzylidene-D-maltotriose + 4-nitrophenyl beta-D-maltotriose (substrate is not susceptible to transglycosylation and may serve as a routine quantitative assay tool); Oryza sativa [Mangan 2015]
- 4,6-O-benzylidene-4-methylumbelliferyl-beta-63-alpha-D-maltotriosyl-maltotrioside -> 4,6-O-benzylidene-D-maltotriose + 4-methylumbelliferyl beta-D-maltotriose (substrate is susceptible to transglycosylation and may serve as a routine quantitative assay tool); Oryza sativa [Mangan 2015]
- 6-alpha-maltosylmaltotetraose + H2O -> ?; Avena sativa [Dunn 1975]
- 6-alpha-maltosylmaltotriose + H2O -> ?; Avena sativa [Dunn 1975]
- 6-alpha-maltotriosylmaltotetraose + H2O -> ?; Sorghum bicolor, Avena sativa, Oryza sativa, Vicia faba [Hardie 1976, Dunn 1975, Gordon 1975]
- amylopectin + H2O -> ?; Hordeum vulgare [Moller 2015b]
- amylopectin + H2O -> maltotriose + maltose + maltooligosaccharides (6.0% of the activity with pullulan); Exiguobacterium acetylicum [Qiao 2015]
- amylopectin beta-limit dextrin + H2O -> maltotriose + maltose + maltooligosaccharides; Pisum sativum, Sorghum bicolor, Vicia faba [Yellowlees 1980, Hardie 1976, Gordon 1975]
- beta-limited dextrin + H2O -> maltotriose + maltose + maltooligosaccharides (19.7% of the activity with pullulan); Exiguobacterium acetylicum [Qiao 2015]
- dextrin + H2O -> ?; Sorghum bicolor [Nguemogne 2017]
- glycogen + H2O -> maltotriose + maltose + maltooligosaccharides (6.1% of the activity with pullulan); Exiguobacterium acetylicum [Qiao 2015]
- glycogen beta-limit dextrin + H2O -> maltotriose + maltose + maltooligosaccharides; Sorghum bicolor [Hardie 1976]
- limit dextrin + H2O -> maltotriose + maltotetraose + maltopentaose; Anoxybacillus sp., Anoxybacillus sp. SK3-4 [Kahar 2016]
- limit dextrins + H2O -> ? (limit dextrinase catalyzes the hydrolysis of alpha-1,6 glucosidic linkages in limit dextrins); Hordeum vulgare [Vester-Christensen 2010b]
- polysaccharide + H2O -> oligosaccharides; Hordeum vulgare [MacGregor 2004]
- polysaccharide + H2O -> oligosaccharides (oligosaccharides containing maltosyl or larger side chains are hydrolysed as well as amylopectin and amylopectin beta-limit dextrin, oligo- and poly-saccharides containing single D-glucosyl groups attached by an alpha-(1,6) linkage to the rest of the molecule are not hydrolysed, glycogen is not a substrate); Hordeum vulgare, Vicia faba, Pisum sativum, Avena sativa, Sorghum bicolor, Oryza sativa [Kristensen 1999, Manners 1997, Yellowlees 1980, Hardie 1976, Dunn 1975, Gordon 1975]
- pullulan + H2O -> ?; Sorghum bicolor, Hordeum vulgare [Hardie 1976, Vester-Christensen 2010a, Vester-Christensen 2010b, Moller 2015b]
- pullulan + H2O -> maltotriose + ?; Anoxybacillus sp., Anoxybacillus sp. SK3-4 [Kahar 2016]
- pullulan + H2O -> maltotriose + ? (product: complete conversion to maltotriose); Exiguobacterium acetylicum [Qiao 2015]
- soluble starch + H2O -> maltotriose + maltose + maltooligosaccharides (12.8% of the activity with pullulan); Exiguobacterium acetylicum [Qiao 2015]

Metals and ions:
- Ca2+ (activates); Hordeum vulgare [Peng 2012]
- Ca2+ (contains Ca2+); Hordeum vulgare [Vester-Christensen 2010b]
- Ca2+ (required); Hordeum vulgare [Boejstrup 2014]
- Co2+ (5 mM, 198% of initial activity); Exiguobacterium acetylicum [Qiao 2015]
- Fe2+ (5 mM, 121% of initial activity); Exiguobacterium acetylicum [Qiao 2015]
- K+ (2 mM, 132% of initial activtiy); Anoxybacillus sp. [Kahar 2016]
- Mg2+ (2 mM, 122% of initial activtiy); Anoxybacillus sp. [Kahar 2016]
- Mg2+ (activates); Hordeum vulgare [Peng 2012]
- Mn2+ (5 mM, 136% of initial activity); Exiguobacterium acetylicum [Qiao 2015]
- Mn2+ (activates); Hordeum vulgare [Peng 2012]
- Na+ (2 mM, 128% of initial activtiy); Anoxybacillus sp. [Kahar 2016]

Activators (+):
- 2-mercaptoethanol (2 mM, 143% of initial activtiy); Anoxybacillus sp. [Kahar 2016]
- DTT; Hordeum vulgare [Boejstrup 2014]
- Tween-20 (1% v/v, 143% of initial activtiy); Anoxybacillus sp. [Kahar 2016]

Inhibitors (-):
- a specific inhibitor of limit dextrinase is found in mature barley kernels, but disappears after several days of germination. Two forms of this proteinaceous inhibitor, identical in amino acid sequence, are isolated and characterized. They differ in attachment of cysteine or glutathione to a sulfhydryl group, possibly that of cysteine residue 59 of the inhibitor. They can form a 1:1 complex with limit dextrinase and are believed to interact specifically with the active site of the enzyme; Hordeum vulgare [MacGregor 2004]
- 2-mercaptoethanol (5 mM, 51% residual activity); Exiguobacterium acetylicum [Qiao 2015]
- 6,3-alpha-D-glucosylmaltotriose; Oryza sativa [Dunn 1975]
- 6,3-alpha-D-maltosylmaltotetraose; Oryza sativa [Dunn 1975]
- 6,3-alpha-D-maltosylmaltotriose; Oryza sativa [Dunn 1975]
- 6,3-alpha-D-maltotriosylmaltotetraose; Oryza sativa [Dunn 1975]
- 6,3-alpha-D-maltotriosylmaltotriose; Oryza sativa [Dunn 1975]
- alpha-cyclodextrin (competitive inhibitor); Hordeum vulgare [Vester-Christensen 2010b, Moeller 2012]
- Ba2+ (2 mM, 54% of initial activtiy); Anoxybacillus sp. [Kahar 2016]
- beta-cyclodextrin (competitive inhibitor); Hordeum vulgare [Vester-Christensen 2010b, Moeller 2012]
- Co2+ (2 mM, 15% of initial activtiy); Anoxybacillus sp. [Kahar 2016]
- Cu2+ (2 mM, 8% of initial activtiy); Anoxybacillus sp. [Kahar 2016]
- Cu2+ (5 mM, 67% residual activity); Exiguobacterium acetylicum [Qiao 2015]
- cyclohexaamylose (competitive inhibition); Pisum sativum [Yellowlees 1980]
- EDTA (2 mM, 68% of initial activtiy); Anoxybacillus sp. [Kahar 2016]
- EDTA (5 mM, 72% residual activity); Exiguobacterium acetylicum [Qiao 2015]
- Fe2+; Hordeum vulgare [Peng 2012]
- Fe2+ (2 mM, 6% of initial activtiy); Anoxybacillus sp. [Kahar 2016]
- K+ (slight inhibition); Hordeum vulgare [Peng 2012]
- maltose; Oryza sativa [Dunn 1975]
- Mg2+ (5 mM, 90% residual activity); Exiguobacterium acetylicum [Qiao 2015]
- Mn2+ (2 mM, 40% of initial activtiy); Anoxybacillus sp. [Kahar 2016]
- NH4+ (2 mM, 49% of initial activtiy); Anoxybacillus sp. [Kahar 2016]
- Ni2+ (2 mM, 47% of initial activtiy); Anoxybacillus sp. [Kahar 2016]
- oligomaltose; Oryza sativa [Dunn 1975]
- SDS (5 mM, 46% residual activity); Exiguobacterium acetylicum [Qiao 2015]
- Sr2+ (2 mM, 73% of initial activtiy); Anoxybacillus sp. [Kahar 2016]
- Triton X-100 (1% v/v, 72% of initial activtiy); Anoxybacillus sp. [Kahar 2016]
- Urea (2 mM, 57% of initial activtiy); Anoxybacillus sp. [Kahar 2016]
- Zn2+; Hordeum vulgare [Peng 2012]
- Zn2+ (2 mM, 22% of initial activtiy); Anoxybacillus sp. [Kahar 2016]

KM:
- Michaelis-Menten kinetics; Hordeum vulgare [Boejstrup 2014]
- classical Michaelis-Menten kinetics results in Km of 0.081 mg/ml, fitting the uncompetitive substrate inhibition Michaelis-Menten equation results in Km 0.16 mg/ml, pH 5.5, 40°C; Hordeum vulgare [Vester-Christensen 2010a]
- 0.052 mM for 4,6-O-benzylidene-4-methylumbelliferyl-beta-63-alpha-D-maltotriosyl-maltotrioside (pH.0, 40°C); Oryza sativa [Mangan 2015]
- 0.135 mM for 2-chloro-4-nitrophenyl maltotriosyl-alpha(1->6)-maltotriosyl-beta-D-glucose (pH 5.3, 45°C, barley malt extract); Hordeum vulgare [Boejstrup 2014]
- 0.154 mM for 2-chloro-4-nitrophenyl maltotriosyl-alpha(1->6)-maltotriosyl-beta-D-glucose (pH 5.3, 45°C, recombinant enzyme); Hordeum vulgare [Boejstrup 2014]
- 0.16 mM for 6-alpha-maltotriosylmaltotetraose; Vicia faba [Gordon 1975]
- 0.192 mM for 4,6-O-benzylidene-2-chloro-4-nitrophenyl-beta-63-alpha-D-maltotriosyl-maltotrioside (pH.0, 40°C); Oryza sativa [Mangan 2015]
- 0.2 mM for 6-alpha-maltosylmaltotetraose; Avena sativa [Dunn 1975]
- 0.2 mM for 6-alpha-maltosylmaltotriose; Avena sativa [Dunn 1975]
- 0.2 mM for 6-alpha-maltotriosylmaltotetraose; Avena sativa [Dunn 1975]
- 0.2 mM for 6-alpha-maltotriosylmaltotriose; Avena sativa [Dunn 1975]
- 0.4 mM for pullulan; Sorghum bicolor [Hardie 1976]
- 0.6 mM for 6-alpha-maltotriosylmaltotetraose; Oryza sativa [Dunn 1975]
- 0.6 mM for amylopectin beta-limit dextrin; Vicia faba [Gordon 1975]
- 1.5 mM for 6-alpha-maltotriosylmaltotetraose; Sorghum bicolor [Hardie 1976]
- 1.5 mM for amylopectin beta-limit dextrin; Sorghum bicolor [Hardie 1976]
- 26 mM for glycogen beta-limit dextrin; Sorghum bicolor [Hardie 1976]
- 3.24 mM for amylopectin beta-limit dextrin; Pisum sativum [Yellowlees 1980]
- for amylopectin (Km value of wild-type 6.9 mg/ml, mutant M440G 4.4 mg/ml, respectively, 37°C, pH not specified in the publication); Hordeum vulgare [Moller 2015b]
- for pullulan (Km value 0.12 mg/ml, pH 6.0, 50°C); Exiguobacterium acetylicum [Qiao 2015]
- for pullulan (Km value of wild-type 0.16 mg/ml, mutant M440G 0.15 mg/ml, respectively, 37°C, pH not specified in the publication); Hordeum vulgare [Moller 2015b]
- for soluble starch (Km value 0.69 mg/ml,pH 6.0, 50°C); Exiguobacterium acetylicum [Qiao 2015]

kcat:
- 15.6 s-1 for amylopectin (wild-type, 37°C, pH not specified in the publication); Hordeum vulgare [Moller 2015b]
- 3.9 s-1 for amylopectin (mutant M440G, 37°C, pH not specified in the publication); Hordeum vulgare [Moller 2015b]
- 61 s-1 for pullulan (classical Michaelis-Menten kinetics, pH 5.5, 40°C); Hordeum vulgare [Vester-Christensen 2010a]
- 72 s-1 for pullulan (mutant M440G, 37°C, pH not specified in the publication); Hordeum vulgare [Moller 2015b]
- 78 s-1 for pullulan (fitting the uncompetitive substrate inhibition Michaelis-Menten equation, pH 5.5, 40°C); Hordeum vulgare [Vester-Christensen 2010a]
- 78 s-1 for pullulan (pH and temperature not specified in the publication); Hordeum vulgare [Vester-Christensen 2010b]
- 78 s-1 for pullulan (wild-type, 37°C, pH not specified in the publication); Hordeum vulgare [Moller 2015b]

kcat/KM:
- classical Michaelis-Menten kinetics results in kcat/Km 753 ml/mg s, fitting the uncompetitive substrate inhibition Michaelis-Menten equation results in kcat/Km 488 ml/mg s, pH 5.5, 40°C; Hordeum vulgare [Vester-Christensen 2010a]
- for amylopectin (kcat/Km value of wild-type 2.3 ml/mg/s, mutant M440G 0.9 ml/mg/s, respectively, 37°C, pH not specified in the publication); Hordeum vulgare [Moller 2015b]
- for pullulan (kcat/Km value of wild-type 488 ml/mg/s, mutant M440G 480 ml/mg/s, respectively, 37°C, pH not specified in the publication); Hordeum vulgare [Moller 2015b]

Specific activity:
- 0.6 µmol/min/mg; Oryza sativa [Dunn 1975]
- 0.8 µmol/min/mg; Avena sativa [Dunn 1975]
- 1.04 µmol/min/mg; Vicia faba [Gordon 1975]
- 1.08 µmol/min/mg; Pisum sativum, Sorghum bicolor [Yellowlees 1980, Hardie 1976]
- 14.2 µmol/min/mg (pH 5.5, 40°C); Hordeum vulgare [Vester-Christensen 2010a]

Function:
- evolution (the debranching enzyme belongs to the glycoside hydrolase family 13 subfamily 13, GH13_13); Hordeum vulgare [Moeller 2012]
- evolution (the genetic polymorphism is used to detect population structure, overview. Usage of a structure-based model for association analysis); Hordeum vulgare [Jin 2013]
- metabolism (the release of the enzyme from its inhibiter promotes starch digestion and increases fermentable sugars formation); Hordeum vulgare [Gous 2017]
- physiological function (limit dextrinase activity plays a role in starch degradation during germination and in starch biosynthesis during grain filling); Hordeum vulgare [Vester-Christensen 2010b]
- physiological function (limit dextrinase is a unique debranching enzyme involved in starch mobilization of barley grains); Hordeum vulgare [Jin 2013]
- physiological function limit dextrinase is one of the many enzymes involved in the degradation of starch and starch-derived oligosaccharides; Eragrostis tef [Gebremariam 2013]

Expression:
- up-regulated (the enzyme is active during grain filling but more active during germination); Hordeum vulgare [Gous 2017]
- up-regulated (the enzyme is induced in the aleurone layer in response to gibberellin produced by the embryo, slight induction by salicylic acid. Antagonistic effcts of abscisic acid and salicylic acid on gibberellic acid function, overview); Hordeum vulgare [Shahpiri 2015]

Source tissue:
- enzyme from malt; Hordeum vulgare [Henson 2014]
- in response to gibberellin produced by the embryo the aleurone layer synthesizes hydrolases that are secreted to the endosperm for degradation of storage products. The release of limit dextrinase to culture supernatant is significantly delayed and coincides with a general loss of protein from the aleurone layer. The enzyme is synthesized as an inactive bound form and is converted to an active free form during germination; Hordeum vulgare [Shahpiri 2015]
- aleurone layer; Hordeum vulgare [Shahpiri 2015]
- germinated grain malt; Hordeum vulgare [Huang 2016]
- seed; Hordeum vulgare [MacGregor 2004, Jin 2013, Henson 2014, Shahpiri 2015, Siapush 2017, Huang 2016]
- seed (malted barley grains); Hordeum vulgare [Peng 2012]
- seedling; Hordeum vulgare [Henson 2014]

Variants:
- amino acids 362-370 of Ask are replaced with the corresponding sequence of type I pullulanase Pul-LM14-2 from Anoxybacillus sp. LM14-2. Unlike wild-type, the mutant enzyme forms reducing sugars on digesting starch; Anoxybacillus sp. [Kahar 2016]
- investigation on genetic diversity of limit dextrinase using single strand conformation polymorphism based on the amino acid substitutions. Only limited genetic variation is detected in the current malting barley varieties, although wide variation is observed in the wider barley germplasm; Hordeum vulgare [Yang 2009]
- investigation on genetic diversity of limit dextrinase using single strand conformation polymorphism based on the amino acid substitutions. Only limited genetic variation is detected in the current malting barley varieties, although wide variation is observed in the wider barley germplasm. No polymorphism is associated with the enzyme activity; Hordeum vulgare [Yang 2009]
- A885S (single nucleotide polymorphism associated with thermostability); Hordeum vulgare [Yang 2009]
- D730R (modest change in the association rate constant with endogenous inhibitor LDI. Residue D730 binds in a positively charged pocket on the surface of LDI via a hydrogen bond and a salt bridge to residue Arg34 and a hydrogen bond to Arg84 of LDI. D730 adopts different rotamers in the free enzyme and enzyme bound to LDI); Hordeum vulgare [Moller 2015a]
- D730W (modest change in the association rate constant with endogenous inhibitor LDI. Residue D730 binds in a positively charged pocket on the surface of LDI via a hydrogen bond and a salt bridge to residue Arg34 and a hydrogen bond to Arg84 of LDI. D730 adopts different rotamers in the free enzyme and enzyme bound to LDI); Hordeum vulgare [Moller 2015a]
- E510A (0.0004% residual activity with pullulan); Hordeum vulgare [Moller 2015b]
- L102R/T233A/S235G/G298A/C415R/A885S/G888C (amino acid substitutions identified by alignment of the limit dextrinase sequences of varieties Galleon and Maud); Hordeum vulgare [Yang 2009]
- M440G (2.6fold decrease in catalytic efficiency); Hordeum vulgare [Moller 2015b]
- T233A (single nucleotide polymorphism associated with thermostability); Hordeum vulgare [Yang 2009]

Subunits:
- binding of alpha-, beta-, and gamma-cyclodextrin binding to limit dextrinase with Kd of 27.2, 0.70, and 34.7 microM, respectively; Hordeum vulgare [Vester-Christensen 2010a]
- x * 100000, SDS-PAGE; Hordeum vulgare [Siapush 2017]
- x * 80000, SDS-PAGE; Anoxybacillus sp. [Kahar 2016]
- x * 97000, SDS-PAGE; Hordeum vulgare [Peng 2012]
- x * 98000, SDS-PAGE, recombinant enzyme, x * 97419, calculated; Hordeum vulgare [Vester-Christensen 2010a]
- monomer; Hordeum vulgare [Kristensen 1999]
- monomer (1 * 100000, SDS-PAGE, 1 * 95800, calculated); Exiguobacterium acetylicum [Qiao 2015]

Molecular weight:
- 100000 Da (PAGE); Exiguobacterium acetylicum [Qiao 2015]
- 105000 Da (SDS-PAGE); Hordeum vulgare [Kristensen 1999]
- 180000 Da (gel filtration); Pisum sativum [Yellowlees 1980]
- 80000 Da (gel filtration); Vicia faba [Gordon 1975]
- 80000 Da (preliminary studies, gel filtration); Avena sativa [Dunn 1975]
- 80000 Da (x * 80000, SDS-PAGE); Anoxybacillus sp. [Kahar 2016]
- 90000 Da (gel filtration); Sorghum bicolor [Hardie 1976]
- 95800 Da; Exiguobacterium acetylicum [Qiao 2015]
- 97000 Da (x * 97000, SDS-PAGE); Hordeum vulgare [Peng 2012]
- 97419 Da (x * 98000, SDS-PAGE, recombinant enzyme, x * 97419, calculated); Hordeum vulgare [Vester-Christensen 2010a]
- 98000 Da (x * 98000, SDS-PAGE, recombinant enzyme, x * 97419, calculated); Hordeum vulgare [Vester-Christensen 2010a]
- 99000 Da (calculated from amino acid sequence); Hordeum vulgare [Kristensen 1999]

pH optimum:
- 4; Sorghum bicolor [Nguemogne 2017]
- 5; Avena sativa, Oryza sativa [Dunn 1975]
- 5-5.4 (pullulan as substrate); Sorghum bicolor [Hardie 1976]
- 5.3 (assay at); Hordeum vulgare [Boejstrup 2014]
- 5.5 (assay at); Hordeum vulgare [Jin 2013]
- 5.8; Sorghum bicolor [Nguemogne 2017]
- 5.8-6.2 (with both pullulan and amylopectin beta-limit dextrin as substrates); Pisum sativum [Yellowlees 1980]
- 6; Anoxybacillus sp., Exiguobacterium acetylicum [Kahar 2016, Qiao 2015]
- 6.4-6.8 (pullulan and amylopectin as substrates, maximum activity occurred over a relatively broad range); Vicia faba [Gordon 1975]

Temperature optimum:
- 35 °C; Sorghum bicolor [Nguemogne 2017]
- 43 °C; Sorghum bicolor [Nguemogne 2017]
- 45 °C (assay at); Hordeum vulgare [Boejstrup 2014]
- 50 °C; Exiguobacterium acetylicum, Sorghum bicolor [Qiao 2015, Nguemogne 2017]
- 60 °C; Anoxybacillus sp. [Kahar 2016]

pI:
- 6.5 (calculated); Exiguobacterium acetylicum [Qiao 2015]

pH stability:
- 4-10 (30 min, more than 93% residual activity); Exiguobacterium acetylicum [Qiao 2015]
- 5-6; Anoxybacillus sp. [Kahar 2016]

Thermal stability:
- the level of limit dextrinase thermostability is inversely correlated with total limit dextrinase activity; Hordeum vulgare [Evans 2010]
- 30-60 °C (20 min, stable); Anoxybacillus sp. [Kahar 2016]
- 50 °C (pH 5-8, 10 min, more than 70% of maximum activity); Exiguobacterium acetylicum [Qiao 2015]
- 60 °C (60% inactivation); Sorghum bicolor [Hardie 1976]
- 60 °C (9 h, 50% residual activity); Anoxybacillus sp. [Kahar 2016]
- 65 °C (there is a near total loss in enzyme activity in under 10 min at 65°C); Hordeum vulgare [Gous 2017]
- 70 °C (malted enzyme, strong decrease in activity within 1-2 days during mashing); Hordeum vulgare [Henson 2014]

Organic solvents:
- DMSO (2 mM, 59% of initial activtiy); Anoxybacillus sp. [Kahar 2016]

Crystal structure:
- in complex with its endogenous inhibitor LDI, at 2.7 A resolution. A hydrophobic cluster flanked by ionic interactions in the protein-protein interface is vital for the picomolar affinity of LDI to the enzyme; Hordeum vulgare [Moller 2015a]
- in complex with the competitive inhibitor beta-cyclodextrin, hanging drop vapor diffusion method, with streak seeding in a reservoir solution of 22% (w/v) PEG 3350, 5% (v/v) Gol, and 0.3 M NaI, or without seeding in a reservoir solution of 30% (w/v) PEG 3350, 10% (v/v) Gol, and 0.3 M NaI. In complex with the competitive inhibitor alpha-cyclodextrin, hanging drop vapor diffusion method, without seeding in a reservoir solution of 30% (w/v) PEG 3350 and 0.3 M NaI; Hordeum vulgare [Vester-Christensen 2010b]
- purified free enzyme with a glycerol molecule in the active site or purified enzyme in complex with competitive inhibitors alpha- and beta-cyclodextrin, hanging drop vapour diffusion method, streak-seeding, mixing of 10 mg/mlprotein in 50 mM MES buffer pH 6.6, 250 mM NaCl, 0.5 mM CaCl2, 0.67mM maltotriose, with a reservoir solution consisting of 30% w/v PEG 3350, 5% glycerol, 0.3 M NaI, cysteine is added to the crystallization drops to a final concentration of 5-7 mM, one week, 20°C, X-ray diffraction structure determination and analysis at 1.9-2.5 A resolution, molecular replacement and modelling; Hordeum vulgare [Moeller 2012]
- structures of barley limit dextrinase and active-site mutants in complex with natural substrates, products and substrate analogues. Avoidance of alpha-1,4-hydrolytic activity and strong preference for alpha-1,6-hydrolytic activity seems to be based on the strong interaction to Trp512 and Phe553 on each flank of the catalytic cleft, which will keep non-branched polysaccharides out of the reach of the catalytic nucleophile and acid-base catalyst; Hordeum vulgare [Moller 2015b]

Cloning:
- expressed in Pichia pastoris; Hordeum vulgare [Vester-Christensen 2010b]
- expression in Escherichia coli; Anoxybacillus sp., Exiguobacterium acetylicum [Kahar 2016, Qiao 2015]
- expression in Pichia pastoris; Hordeum vulgare [Vester-Christensen 2010a, Bojstrup 2015]
- gene HvLDI, cloning from barley seedling leaves and genotyping of 56 different cultivars; Hordeum vulgare [Jin 2013]
- recombinant epression in Pichia pastoris; Hordeum vulgare [Moeller 2012]
- recombinant expression in Pichia pastoris and Escherichia coli; Hordeum vulgare [Boejstrup 2014]

Purification:
- acetone precipitation, affinity chromatography; Pisum sativum [Yellowlees 1980]
- acetone precipitation, DEAE-cellulose, Sephadex G-150; Avena sativa, Oryza sativa, Vicia faba [Dunn 1975, Gordon 1975]
- continuous electrophoresis, starch-celite, Sephadex G-150; Sorghum bicolor [Hardie 1976]
- enzyme from malted barley 31.23fold by ammonium sulfate fractionation and column chromatography; Hordeum vulgare [Peng 2012]
- from rice grain; Oryza sativa [Mangan 2015]

References:
[Kristensen 1999] Kristensen, M.; Lok, F.; Planchot, V.; Svendsen, I.; Leah, R.; Svensson, B. Isolation and characterization of the gene encoding the starch debranching enzyme limit dextrinase from germinating barley (1999), Biochim. Biophys. Acta, 1431, 538-546.
[Manners 1997] Manners, D.J. Observation on the specificity and nomenclature of starch debranching enzymes (1997), J. Appl. Glycosci., 44, 83-85.
[Yellowlees 1980] Yellowlees, D. Purification and characterization of limit dextrinase from Pisum sativum L. (1980), Carbohydr. Res., 83, 109-118.
[Hardie 1976] Hardie, D.G.; Manners, D.J.; Yellowlees, D. The limit dextrinase from malted sorghum (Sorghum vulgare) (1976), Carbohydr. Res., 50, 75-85.
[Dunn 1975] Dunn, G.; Manners, D.J. The limit dextrinase from ungerminated oats (Avena sativa L.) and ungerminated rice (Oryza sativa L.) (1975), Carbohydr. Res., 39, 283-293.
[Gordon 1975] Gordon, R.W.; Manners, D.J.; Stark, J.R. The limit dextrinase of the broad bean (Vicia faba L.) (1975), Carbohydr. Res., 42, 125-134.
[MacGregor 2004] MacGregor, E.A. The proteinaceous inhibitor of limit dextrinase in barley and malt (2004), Biochim. Biophys. Acta, 1696, 165-170.
[Evans 2010] Evans, D.; Dambergs, R.; Ratkowsky, D.; Li, C.; Harasymow, S.; Roumeliotis, S.; Eglinton, J. Refining the prediction of potential malt fermentability by including an assessment of limit dextrinase thermostability and additional measures of malt modification, using two different methods for multivariate model development (2010), J. Inst. Brew., 116, 86-96.
[Yang 2009] Yang, X.; Westcott, S.; Gong, X.; Evans, E.; Zhang, X.; Lance, R.; Li, C. Amino acid substitutions of the limit dextrinase gene in barley are associated with enzyme thermostability (2009), Mol. Breed., 23, 61-74.
[Vester-Christensen 2010a] Vester-Christensen, M.B.; Hachem, M.A.; Naested, H.; Svensson, B. Secretory expression of functional barley limit dextrinase by Pichia pastoris using high cell-density fermentation (2010), Protein Expr. Purif., 69, 112-119.
[Vester-Christensen 2010b] Vester-Christensen, M.B.; Abou Hachem, M.; Svensson, B.; Henriksen, A. Crystal structure of an essential enzyme in seed starch degradation: barley limit dextrinase in complex with cyclodextrins (2010), J. Mol. Biol., 403, 739-750.
[Moeller 2012] Moeller, M.S.; Abou Hachem, M.; Svensson, B.; Henriksen, A. Structure of the starch-debranching enzyme barley limit dextrinase reveals homology of the N-terminal domain to CBM21 (2012), Acta Crystallogr. Sect. F, 68, 1008-1012.
[Peng 2012] Peng, Y.; Hu, F. Purification and characterization of limit dextrinase from malted barley (2012), AIDS Res. Hum. Retroviruses, 550-553, 1747-1754.
[Boejstrup 2014] Boejstrup, M.; Christensen, C.E.; Windahl, M.S.; Henriksen, A.; Hindsgaul, O. A chromogenic assay for limit dextrinase and pullulanase activity (2014), Anal. Biochem., 449, 45-51.
[Jin 2013] Jin, X.; Cai, S.; Ye, L.; Chen, Z.; Zhou, M.; Zhang, G. Association of HvLDI with limit dextrinase activity and malt quality in barley (2013), Biotechnol. Lett., 35, 639-645.
[Gebremariam 2013] Gebremariam, M.; Zarnkow, M.; Becker, T. Effect of drying temperature and time on alpha-amylase, beta-amylase, limit dextrinase activities and dimethyl sulphide level of teff (Eragrostis tef) malt (2013), Food Bioproc. Technol., 6, 3462-3472.
[Henson 2014] Henson, C.; Duke, S.; Vinje, M. A comparison of barley malt amylolytic enzyme thermostabilities and wort sugars produced during mashing (2014), J. Am. Soc. Brew. Chem., 72, 51-65.
[Shahpiri 2015] Shahpiri, A.; Talaei, N.; Finnie, C. Spatio-temporal appearance of alpha-amylase and limit dextrinase in barley aleurone layer in response to gibberellic acid, abscisic acid and salicylic acid (2015), J. Sci. Food Agric., 95, 141-147.
[Kahar 2016] Kahar, U.M.; Ng, C.L.; Chan, K.G.; Goh, K.M. Characterization of a type I pullulanase from Anoxybacillus sp. SK3-4 reveals an unusual substrate hydrolysis (2016), Appl. Microbiol. Biotechnol., 100, 6291-6307.
[Bojstrup 2015] Bojstrup, M.; Marri, L.; Lok, F.; Hindsgaul, O. A chromogenic assay suitable for high-throughput determination of limit dextrinase activity in barley malt extracts (2015), J. Agric. Food Chem., 63, 10873-10878.
[Moller 2015a] Moller, M.S.; Vester-Christensen, M.B.; Jensen, J.M.; Hachem, M.A.; Henriksen, A.; Svensson, B. Crystal structure of barley limit dextrinase-limit dextrinase inhibitor (LD-LDI) complex reveals insights into mechanism and diversity of cereal type inhibitors (2015), J. Biol. Chem., 290, 12614-12629.
[Mangan 2015] Mangan, D.; McCleary, B.; Cornaggia, C.; Ivory, R.; Rooney, E.; McKie, V. Colourimetric and fluorimetric substrates for the assay of limit dextrinase (2015), J. Cereal Sci., 62, 50-57.
[Moller 2015b] Moller, M.S.; Windahl, M.S.; Sim, L.; Bojstrup, M.; Abou Hachem, M.; Hindsgaul, O.; Palcic, M.; Svensson, B.; Henriksen, A. Oligosaccharide and substrate binding in the starch debranching enzyme barley limit dextrinase (2015), J. Mol. Biol., 427, 1263-1277.
[Qiao 2015] Qiao, Y.; Peng, Q.; Yan, J.; Wang, H.; Ding, H.; Shi, B. Gene cloning and enzymatic characterization of alkali-tolerant type I pullulanase from Exiguobacterium acetylicum (2015), Lett. Appl. Microbiol., 60, 52-59.
[Siapush 2017] Siapush, S.; Shahpiri, A. Ethephon advances the release time of limit dextrinase from gibberellic acid-treated aleurone layer (2017), Biocatal. Agricult. Biotechnol., 9, 174-176 .
[Moller 2016] Moller, M.S.; Henriksen, A.; Svensson, B. Structure and function of alpha-glucan debranching enzymes (2016), Cell. Mol. Life Sci., 73, 2619-2641 .
[Nguemogne 2017] Nguemogne, A.; Desobgo, Z.; Nso, E. Comparative study of limit dextrinase potential of three sorghum cultivars (Safrari, Madjeru, and S.35) (2017), J. Am. Soc. Brew. Chem., 75, 255-261 .
[Huang 2016] Huang, Y.; Cai, S.; Zhang, G. The relationship of limit dextrinase, limit dextrinase inhibitor and malt quality parameters in barley and their genetic analysis (2016), J. Cereal Sci., 70, 140-145 .
[Gous 2017] Gous, P.; Fox, G. Review Amylopectin synthesis and hydrolysis – Understanding isoamylase and limit dextrinase and their impact on starch structure on barley (Hordeum vulgare) quality (2017), Trends Food Sci. Technol., 62, 23-32 .